Organism: Zea mays
Source: GreenCells
Tissue: root

Published markers (7):
- Zm00001d004630: TMO5; https://pubmed.ncbi.nlm.nih.gov/23415953/
- Zm00001d013568: RGG279; https://doi.org/10.1016/j.cj.2022.02.004
- Zm00001d014297: WOL1; https://www.ncbi.nlm.nih.gov/pmc/articles/PMC317089/
- Zm00001d017444: STP1; https://pubmed.ncbi.nlm.nih.gov/33964211/
- Zm00001d040257: NP_001050672; https://doi.org/10.1016/j.cj.2022.02.004
- Zm00001d047651: nas1; PCMDB
- Zm00001d052324: LAC18; https://doi.org/10.1016/j.cj.2022.02.004

Cell type: Stele, root
